CSR2 (SGD:S000006234)
GO-CAM causal activity model. Organism: Saccharomyces cerevisiae S288C.

Annotated activities:
- CSR2 acts in regulation of transcription by RNA polymerase II [genetic interaction: PMID 12444972]
- CSR2 acts in ubiquitin-dependent endocytosis [sequence alignment: PMID 18976803]
- CSR2 acts in fungal-type cell wall organization [genetic interaction: PMID 10679005]
- CSR2 has ubiquitin protein ligase binding; input RSP5 [physical interaction: PMID 18976803]
Other statements:
- CSR2 (located in cytosol) [high throughput direct assay: PMID 26928762]
- CSR2 (located in nucleus) [direct assay: PMID 12444972]